L-asparagine biosynthesis in Haemophilus influenzae (strain PittEE)

Class: Amino-acid biosynthesis

Sub-pathway: L-asparagine from L-aspartate (ammonia route)
Step 1 of 1: Aspartate--ammonia ligase, gene asnA (CGSHiEE_00160), UniProt A5U9S9, EC 6.3.1.1
  L-aspartate + NH4(+) + ATP = L-asparagine + AMP + diphosphate + H(+) [RHEA:11372]
  Location: Cytoplasm
  Evidence for the pathway: by sequence model
